Protein complexes predicted from mass spectrometry experiments, hu.MAP 3.0, confidence level 1 of 6 (1 is the highest)
Organism: Homo sapiens

Complex 03600.1: WDR13, RELCH
Complex 03601.1: CCR3, CMTR1
Complex 03602.1: KAT7, BRD1, BRPF1, JADE1, KAT6B, ING5, JADE3, KAT6A, MEAF6, JADE2, BRPF3, ING4
Complex 03603.1: PLEK, CRKL, RAPGEF1
Complex 03604.1: SIVA1, PCNA
Complex 03605.1: LRRN2, LRIG3
Complex 03606.1: ERF, N4BP2L2
Complex 03607.1: TMEM129, SLC35E2B, KCNA2, KCNA3, PAQR4, SLC44A5, SLC12A5
Complex 03608.1: PPL, CALML3, CRABP2, SERPINB5
Complex 03609.1: ZBED1, DHRSX
Complex 03610.1: ZNF354A, RPLP2, RPL35A, NUCLEOLIN, RPL13, RPL27A, RPL21, RPL34, CNBP, RSBN1, H2AC21, ZFP62, C1orf35
Complex 03611.1: EDN3, PKD1
Complex 03612.1: PAGE1, AMPD2, DDX49
Complex 03613.1: FERMT3, FERMT1
Complex 03614.1: ZSCAN1, ZNF215
Complex 03615.1: EIF4G1, TARBP1, PDE12, PNPLA8
Complex 03616.1: SMR3B, PRB1, ZNF865, PHLDB3, TNFRSF19
Complex 03617.1: KCTD2, KCND2
Complex 03618.1: MOGS, HLA-DRB5
Complex 03619.1: SEPHS1, ENDOV, SEPHS2
Complex 03620.1: IFI30, DAPK1, PLB1
Complex 03621.1: GUCY2F, MXRA7, GUCY2D
Complex 03622.1: U2AF1, FAM133B
Complex 03623.1: OCIAD2, PLPP6, PYROXD2, GUF1, SGSM3, CLMN, SERAC1, SUGCT, GPR45
Complex 03624.1: POU3F3, POU5F1, SCRT1
Complex 03625.1: MALL, ABRA, FBXO34
Complex 03626.1: CCL22, KDM4A
Complex 03627.1: SZRD1, LARP6, C11orf68, ZNFX1, STRAP
Complex 03628.1: GPS1, ERCC8, ANKRD39, DCAF6, DCAF11, DCAF4, COPS9, FEM1C, LRR1, BTBD2, BTBD1, DCAF16, FEM1B
Complex 03629.1: ARF4, ARF3, ARF1, ARF5
Complex 03630.1: ASL, DBF4B
Complex 03631.1: RNF113A, SFTPD
Complex 03632.1: KLRD1, OSBPL6, OSBPL3
Complex 03633.1: PTRHD1, DPH5, GSX1
Complex 03634.1: RCN1, PTRH1
Complex 03635.1: PHC1, CBX2, SFMBT2, SCMH1, SCML1
Complex 03636.1: PDE6D, UBL3, RAB28, TBC1D10A, INPP5E, FBXO10
Complex 03637.1: MIER2, CDYL2
Complex 03638.1: EPHA8, BCAM, EFNA5, EPHA7, EPHA10
Complex 03639.1: DCAF17, SPATA24, ZMAT3
